MNXR165772: reaction in the MetaNetX namespace

Reaction: IMP (MNXM1101868) + methylamine (MNXM255) = H(+) (MNXM1) + N(6)-methyl-AMP (MNXM2259) + H2O (WATER)
Mass and charge balanced.
EC numbers: 3.5.3

The same reaction in each source database:
- MetaCyc RXN-21583: N6-methyladenosine 5'-monophosphate + H2O + H+ => IMP + methylamine
- Rhea 16001: N(6)-methyl-AMP + H2O + H(+) = IMP + methylamine
